SBML model, repository ICB-DCM/solverstudy: leloup4

Organism: Homo sapiens

Compartments: cell (size 1) GO:0005623

Species
- Mb: symbol species_0; initial 9.5; CHEBI:33699. The initial concentration of Mb got from the curve in the paper at time=0
- Bc: symbol species_1; initial 2; UniProt O00327 BMAL1. In order to get the similar shape of the plot,we assigned 2nM as initial concentration for Bc
- PCc: symbol species_10; initial 0; UniProt P56645 PER3; UniProt Q8IV71 CRY2; UniProt O15534 PER1; UniProt Q16526 CRY1
- PCcp: symbol species_11; initial 0; UniProt P56645 PER3; UniProt Q8IV71 CRY2; UniProt O15534 PER1; UniProt Q16526 CRY1
- PCn: symbol species_12; initial 1; UniProt P56645 PER3; UniProt Q8IV71 CRY2; UniProt O15534 PER1; UniProt Q16526 CRY1
- Bnp: symbol species_13; initial 0; UniProt O00327 BMAL1
- PCnp: symbol species_14; initial 0; UniProt P56645 PER3; UniProt Q8IV71 CRY2; UniProt O15055 PER2; UniProt O15534 PER1; UniProt Q16526 CRY1
- In: symbol species_15; initial 0
- Bcp: symbol species_2; initial 0; UniProt O00327 BMAL1
- Bn: symbol species_3; initial 1.9; UniProt O00327 BMAL1
- Cc: symbol species_4; initial 0; UniProt Q8IV71 CRY2; UniProt Q16526 CRY1
- Mc: symbol species_5; initial 1.7; CHEBI:33699. Initial concentration for Mc got from the value of the curve at time=0 in the paper.
- Ccp: symbol species_6; initial 0; UniProt Q8IV71 CRY2; UniProt Q16526 CRY1
- Mp: symbol species_7; initial 2.5; CHEBI:33699. Initial concentration for Mp got from the value of curve at time=0 in the paper.
- Pc: symbol species_8; initial 0; UniProt P56645 PER3; UniProt O15055 PER2; UniProt O15534 PER1
- Pcp: symbol species_9; initial 0; UniProt P56645 PER3; UniProt O15055 PER2; UniProt O15534 PER1

Reactions
1. Mb synthesized: (nothing) => Mb
   modifier: Bn (lowers the rate)
   rate = cell * function_0(vsb, K, m, species_3)
   with vsb = 1, K (Kib) = 2.2, m = 2
   GO:0045892
2. Mb translated into protein: (nothing) => Bc
   modifier: Mb (raises the rate)
   rate = cell * function_1(k, species_0)
   with k (ksb) = 0.12
   GO:0006412
3. Mp translated into protein: (nothing) => Pc
   modifier: Mp (raises the rate)
   rate = cell * function_1(k, species_7)
   with k (ksp) = 0.6
   GO:0006412
4. Pcp specific degradation: Pcp => (nothing)
   rate = cell * function_2(V, species_9, Km)
   with V (vdpc) = 0.7, Km (Kd) = 0.3
   GO:0008233
5. Pc phosphorylation: Pc => Pcp
   rate = cell * function_2(V, species_8, Km)
   with V (V1p) = 0.4, Km (Kp) = 0.1
   GO:0006468
6. Cc and Pc produce complex Per_Cry: Cc + Pc <=> PCc
   rate = cell * (k1 * species_4 * species_8 - k2 * species_10)
   with k1 (k3) = 0.4, k2 (k4) = 0.2
   GO:0043623
7. PCc phosphorylation: PCc => PCcp
   rate = cell * function_2(V, species_10, Km)
   with V (V1pc) = 0.4, Km (Kp) = 0.1
   GO:0006468
8. PCcp specific degradation: PCcp => (nothing)
   rate = cell * function_2(V, species_11, Km)
   with V (vdpcc) = 0.7, Km (Kd) = 0.3
   GO:0008233
9. PCc transfered into nuclear: PCc <=> PCn
   rate = cell * (k1 * species_10 - k2 * species_12)
   with k1 = 0.4, k2 = 0.2
   GO:0000060
10. PCnp nonspecific degradation: PCnp => (nothing)
   rate = cell * k1 * species_14
   with k1 (kdn) = 0.01
   GO:0051261
11. Bcp nonspecific degradation: Bcp => (nothing)
   rate = cell * k1 * species_2
   with k1 (kdn) = 0.01
   GO:0051261
12. Bnp nonspecific degradation: Bnp => (nothing)
   rate = cell * k1 * species_13
   with k1 (kdn) = 0.01
   GO:0051261
13. Mb nonspecific degradation: Mb => (nothing)
   rate = cell * k1 * species_0
   with k1 (kdmb) = 0.01
   GO:0051261
14. Mc synthesis: (nothing) => Mc
   modifier: Bn (raises the rate)
   rate = cell * function_3(Vs, species_3, n, K)
   with Vs (vsc) = 1.1, n = 4, K (Kac) = 0.6
   GO:0045893
15. PCn phosphorylation: PCn => PCnp
   rate = cell * function_2(V, species_12, Km)
   with V (V3pc) = 0.4, Km (Kp) = 0.1
   GO:0006468
16. Mp nonspecific degradation: Mp => (nothing)
   rate = cell * k1 * species_7
   with k1 (kdmp) = 0.01
   GO:0051261
17. Per_Cry and Clock_Bmal form inactive complex: PCn + Bn <=> In
   rate = cell * (k1 * species_12 * species_3 - k2 * species_15)
   with k1 (k7) = 0.5, k2 (k8) = 0.1
   GO:0043623
18. Mb specific degradation: Mb => (nothing)
   rate = cell * function_2(V, species_0, Km)
   with V (vmb) = 0.8, Km (Kmb) = 0.4
   GO:0008233
19. Mc specific degradation: Mc => (nothing)
   rate = cell * function_2(V, species_5, Km)
   with V (vmc) = 1, Km (Kmc) = 0.4
   GO:0008233
20. Mp specific degradation: Mp => (nothing)
   rate = cell * function_2(V, species_7, Km)
   with V (vmp) = 1.1, Km (Kmp) = 0.31
   GO:0008233
21. Pc nonspecific degradation: Pc => (nothing)
   rate = cell * k1 * species_8
   with k1 (kdn) = 0.01
   GO:0051261
22. Cc nonspecific degradation: Cc => (nothing)
   rate = cell * k1 * species_4
   with k1 (kdnc) = 0.12
   GO:0051261
23. Pcp nonspecific degradation: Pcp => (nothing)
   rate = cell * k1 * species_9
   with k1 (kdn) = 0.01
   GO:0051261
24. Bc phosphorylation: Bc => Bcp
   rate = cell * function_2(V, species_1, Km)
   with V (V1b) = 0.5, Km (Kp) = 0.1
   GO:0006468
25. Ccp nonspecific degradation: Ccp => (nothing)
   rate = cell * k1 * species_6
   with k1 (kdn) = 0.01
   GO:0051261
26. PCcp nonspecific degradation: PCcp => (nothing)
   rate = cell * k1 * species_11
   with k1 (kdn) = 0.01
   GO:0051261
27. PCc nonspecific degradation: PCc => (nothing)
   rate = cell * k1 * species_10
   with k1 (kdn) = 0.01
   GO:0051261
28. PCnp specific degradation: PCnp => (nothing)
   rate = cell * function_2(V, species_14, Km)
   with V (vdpcn) = 0.7, Km (Kd) = 0.3
   GO:0008233
29. Bc nonspecific degradation: Bc => (nothing)
   rate = cell * k1 * species_1
   with k1 (kdn) = 0.01
   GO:0051261
30. Bcp specific degradation: Bcp => (nothing)
   rate = cell * function_2(V, species_2, Km)
   with V (vdbc) = 0.5, Km (Kd) = 0.3
   GO:0008233
31. Bn phosphorylation: Bn => Bnp
   rate = cell * function_2(V, species_3, Km)
   with V (V3b) = 0.5, Km (Kp) = 0.1
   GO:0006468
32. Bnp specific degradation: Bnp => (nothing)
   rate = cell * function_2(V, species_13, Km)
   with V (vdbn) = 0.6, Km (Kd) = 0.3
   GO:0008233
33. In nonspecific degration: In => (nothing)
   rate = cell * k1 * species_15
   with k1 (kdn) = 0.01
   GO:0051261
34. In specific degradation: In => (nothing)
   rate = cell * function_2(V, species_15, Km)
   with V (vdin) = 0.8, Km (Kd) = 0.3
   GO:0008233
35. Bc transfered from cytosolic to nuclear: Bc <=> Bn
   rate = cell * (k1 * species_1 - k2 * species_3)
   with k1 (k5) = 0.4, k2 (k6) = 0.2
   GO:0000060
36. Bn nonspecific degradation: Bn => (nothing)
   rate = cell * k1 * species_3
   with k1 (kdn) = 0.01
   GO:0051261
37. Bcp dephosphorylation: Bcp => Bc
   rate = cell * function_2(V, species_2, Km)
   with V (V2b) = 0.1, Km (Kdp) = 0.1
   GO:0006470
38. Bnp dephosphorylation: Bnp => Bn
   rate = cell * function_2(V, species_13, Km)
   with V (V4b) = 0.2, Km (Kdp) = 0.1
   GO:0006470
39. Ccp dephosphorylation: Ccp => Cc
   rate = cell * function_2(V, species_6, Km)
   with V (V2c) = 0.1, Km (Kdp) = 0.1
   GO:0006470
40. Pcp dephosphorylation: Pcp => Pc
   rate = cell * function_2(V, species_9, Km)
   with V (V2p) = 0.3, Km (Kdp) = 0.1
   GO:0006470
41. PCnp dephosphorylation: PCnp => PCn
   rate = cell * function_2(V, species_14, Km)
   with V (V4pc) = 0.1, Km (Kdp) = 0.1
   GO:0006470
42. PCn nonspecific degradation: PCn => (nothing)
   rate = cell * k1 * species_12
   with k1 (kdn) = 0.01
   GO:0051261
43. PCcp dephosphorylation: PCcp => PCc
   rate = cell * function_2(V, species_11, Km)
   with V (V2pc) = 0.1, Km (Kdp) = 0.1
   GO:0006470, GO:0016311
44. Mc translated into protein: (nothing) => Cc
   modifier: Mc (raises the rate)
   rate = cell * function_1(k, species_5)
   with k (ksc) = 1.6
   GO:0006412
45. Mc nonspecific degradation: Mc => (nothing)
   rate = cell * k1 * species_5
   with k1 (kdmc) = 0.01
   GO:0051261
46. Cc phosphorylation: Cc => Ccp
   rate = cell * function_2(V, species_4, Km)
   with V (V1c) = 0.6, Km (Kp) = 0.1
   GO:0006468
47. Ccp specific degradation: Ccp => (nothing)
   rate = cell * function_2(V, species_6, Km)
   with V (vdcc) = 0.7, Km (Kd) = 0.3
   GO:0008233
48. Mp synthesis: (nothing) => Mp
   modifier: Bn
   rate = cell * function_3(parameter_0000082, species_3, n, K)
   with n = 4, K (Kap) = 0.7
   GO:0045893

Rules and equations
- parameter_0000082 = 1.5 + (1.8 - 1.5) * functionDefinition_0000005(12)
- parameter_0000081 = functionDefinition_0000005(12)

Functions
- functionDefinition_0000005(length) = ceiling(sin(pi * time / length + 0.001) / 2)
- function_0(vsb, K, m, Bn) = vsb * K^m / (K^m + Bn^m)
- function_1(k, mRNA) = k * mRNA
- function_2(V, substrate, Km) = V * substrate / (Km + substrate)
- function_3(Vs, B, n, K) = Vs * B^n / (K^n + B^n)